# Benzidine
KEGG compound C16444

Properties:
- Formula: C12H12N2
- Exact mass: 184.1000
- Mol weight: 184.24

Cross-references:
- CAS: 92-87-5
- PubChem: 47205740
- NIKKAJI: J3.933K
